pathway: Retinol metabolism

ModelSEED model template for human. Each reaction is followed by the functional roles that bring it into a model.

O2 + beta-Carotene <=> 2 Retinal (rxn00025; conditional)
H2O + NAD + Retinal <=> NADH + 2 H+ + Tretin M (rxn01529; conditional)
UDPglucuronate + Tretin M <=> UDP + Retinoyl glucuronide (rxn02078; conditional)
Bathorhodopsin <=> Lumirhodopsin (rxn03415; gapfilling)
Lumirhodopsin <=> Metarhodopsin (rxn04144; gapfilling)
NAD + 9-cis-Retinol <=> NADH + H+ + 9-cis-Retinal (rxn11893; conditional)
  requires: 11-cis-retinol dehydrogenase (EC 1.1.1.315)
H2O + O2 + 9-cis-Retinal <=> H2O2 + H+ + 9-cis-Retinoic acid (rxn11895; conditional)
NADP + 9-cis-Retinol <=> NADPH + H+ + 9-cis-Retinal (rxn11894; gapfilling)
H2O + NAD + 9-cis-Retinal <=> NADH + 2 H+ + 9-cis-Retinoic acid (rxn11896; conditional)
NAD + Retinol <=> NADH + H+ + Retinal (rxn01530; conditional)
  requires: alcohol dehydrogenase (EC 1.1.1.1) OR retinol dehydrogenase (EC 1.1.1.105)
H2O + O2 + Retinal <=> H2O2 + H+ + Tretin M (rxn01531; conditional)
NADPH + O2 + H+ + Tretin M <=> H2O + NADP + all-trans-18-Hydroxyretinoic acid (rxn11900; conditional)
  requires: unspecific monooxygenase (EC 1.14.14.1)
Palmitoyl-CoA + Retinol <=> CoA + Retinol palmitate (rxn01701; conditional)
H2O + Retinol palmitate <=> H+ + Palmitate + Retinol (rxn01702; conditional)
Retinol + Acyl-CoA <=> CoA + Retinyl ester (rxn06160; conditional)
H2O + Retinyl ester <=> Carboxylic acid + 11-cis-Retinol (rxn11898; conditional)
NADP + 11-cis-Retinol <=> NADPH + H+ + 11-cis-Retinal (rxn11891; gapfilling)
NADH + H+ + 11-cis-Retinal <=> NAD + 11-cis-Retinol (rxn02183; gapfilling)
Palmitoyl-CoA + 11-cis-Retinol <=> CoA + 11-cis-Retinyl palmitate (rxn11892; conditional)
H2O + 11-cis-Retinyl palmitate <=> H+ + Palmitate + 11-cis-Retinol (rxn02184; conditional)
11-cis-Retinol + Palmitoylphosphatidylcholine <=> 11-cis-Retinyl palmitate + 3-Lysolecithin (rxn11899; conditional)
NADP + Retinol <=> NADPH + H+ + Retinal (rxn11890; gapfilling)
Retinal <=> Iodopsin + hn (rxn15305; gapfilling)
Retinol + Lecithin <=> 3-Lysolecithin + Retinyl ester (rxn11897; conditional)
NADPH + O2 + H+ + Tretin M <=> H2O + NADP + all-trans-5,6-Epoxyretinoic acid (rxn11901; conditional)
  requires: unspecific monooxygenase (EC 1.14.14.1)
NADPH + O2 + H+ + Tretin M <=> H2O + NADP + all-trans-4-Hydroxyretinoic acid (rxn11902; conditional)
  requires: unspecific monooxygenase (EC 1.14.14.1)